garcinone D
organism not stated, Comparative Toxicogenomics Database, MeSH C000620557

Garcinone D results in decreased activity of protein:
- CDK2 (PMID 32691623)
